MNXR106218: Resistance-Nodulation-Cell Division (RND)

Reaction: hydrogencarbonate (MNXM1094693) [side 1] + glutathione (MNXM490899) [side 1] + prostaglandin B1 (MNXM78287) [side 2] = hydrogencarbonate (MNXM1094693) [side 2] + glutathione (MNXM490899) [side 2] + prostaglandin B1 (MNXM78287) [side 1]
Mass and charge balanced. Transport between compartments.
Compounds:
- hydrogencarbonate (MNXM1094693; chebi:17544), CHO3, charge -1, SMILES [H]OC(=O)[O-]
- glutathione (MNXM490899; chebi:57925), C10H16N3O6S, charge -1, SMILES [NH3+][C@@H](CCC(=O)N[C@@H](CS)C(=O)NCC(=O)[O-])C(=O)[O-]
- prostaglandin B1 (MNXM78287; chebi:133393), C20H31O4, charge -1, SMILES CCCCC[C@H](O)/C=C/C1=C(CCCCCCC(=O)[O-])C(=O)CC1
EC numbers: 2.A.60.1.2

The same reaction in each source database:
- BiGG r2321 (Resistance-Nodulation-Cell Division (RND)): Reduced glutathione [extracellular] + Bicarbonate [extracellular] + Prostaglandin-b1 [cytosol] = Reduced glutathione [cytosol] + Bicarbonate [cytosol] + Prostaglandin-b1 [extracellular]
- VMH r2321: Bicarbonate [cytosol] + Reduced glutathione [cytosol] + prostaglandin-b1 [extracellular] => Bicarbonate [extracellular] + Reduced glutathione [extracellular] + prostaglandin-b1 [cytosol]
